Regulon: FdsR regulon
Species: Marinobacter sp. ELB17
Database: RegPrecise 3
Biological process: Formate oxydation
Effector: Formate
Regulator family: ModE
Regulator locus tag: MELB17_23345
Regulog: FdsR - Oceanospirillales/Alteromonadales
Regulator type: Transcription factor
Regulation mode: repressor (activator)
Size: 6 genes in 2 operons
Method: comparative genomics reconstruction; positions are relative to the first gene's start codon

Regulated operons:
Operon fdsR
  Sites: ATATGCATAATTGTTCCTAC at -103 (score 6); ATATGAATAAAATTGCATAA at -12 (score 5.8)
  fdsR (MELB17_23345): Formate dehydrogenase transcriptional regulator FdsR, ModE family
Operon fdsG-fdsB-fdsA-fdsC-fdsD
  Sites: TTATGCAATTTTATTCATAT at -103 (score 5.8); GTAGGAACAATTATGCATAT at -12 (score 6)
  fdsG (MELB17_23340): NAD-dependent formate dehydrogenase (EC 1.2.1.2), gamma subunit
  fdsB (MELB17_23335): NAD-dependent formate dehydrogenase (EC 1.2.1.2), beta subunit
  fdsA (MELB17_23330): NAD-dependent formate dehydrogenase (EC 1.2.1.2), alpha subunit
  fdsC (MELB17_23325): NAD-dependent formate dehydrogenase (EC 1.2.1.2), accessory protein
  fdsD (MELB17_23320): NAD-dependent formate dehydrogenase (EC 1.2.1.2), delta subunit
